# PdxW2 regulon

Organism: Burkholderia cepacia AMMD
Source: RegPrecise 3
Regulator type: Transcription factor
Size: 1 genes in 1 operons
Method: comparative genomics reconstruction; positions are relative to the first gene's start codon

Regulated operons:
Operon pdxO2
  Site: TCTGGTCT-(16)-ACCGGCTC-(8)-AAACCAGT at -125 (score 11.7)
  pdxO2 (Bamb_4616): Pyridoxamine 5'-phosphate oxidase-related, FMN-binding

Biological process: Pyridoxine/pyridoxal homeostasis
Effector: Pyridoxal-5-phosphate
Regulator family: GntR/MocR
Regulator locus tag: Bamb_4617
Regulog: PdxW2 - Burkholderia
